Organism: Homo sapiens
Source: UniProt family, family

Members (6):
ADA, ADA2, AMPD1, AMPD2, AMPD3, MAPDA

Category: Metallo-dependent hydrolases superfamily, Adenosine and AMP deaminases